Pathway figure: Model summarizing the role of netrin-1 in the regulation of inflammation and albumin uptake in proximal tubular epithelial cells of the diabetic kidney
Paper: Kidney Proximal Tubular Epithelial-Specific Overexpression of Netrin-1 Suppresses Inflammation and Albuminuria through Suppression of COX-2-Mediated PGE2 Production in Streptozotocin-Induced Diabetic Mice. Riyaz Mohamed, et al. Am J Pathol. 2012 Dec;181(6):1991-2002. PMC3509740, F10
Automatic matches of the figure's words to Homo sapiens gene names (unchecked): RELB, PIK3CD, PIK3CG, MAPK3, PIK3CB, RELA, MAPK1, REL, PIK3R6, PIK3R5, NFKB1, PIK3R3, PIK3CA, NFKB2, PIK3R4

Caption: Model summarizing the role of netrin-1 in the regulation of inflammation and albumin uptake in proximal tubular epithelial cells of the diabetic kidney. Hyperglycemia and oxidative stress activate NFκB by inducing degradation of IκBα. Netrin-1 binding to UNC5B receptor will activate downstream signaling pathways like PI3K, ERK, and other unknown pathways. Activation of PI3K and ERK increases albumin uptake by tubular epithelial cells, thereby reducing albuminuria. Through an unknown pathway, netrin-1 also suppresses IκBα degradation and probably may increase the expression of IκBα as well, thereby suppressing NFκB release and translocation into nucleus and consequently suppressing COX-2 gene transcription. Suppression of COX-2 expression reduces the production of PGE2 and PGE2-mediated inflammation, and suppression of inflammation protects the kidney from damage and from development of nephropathy.
